Curated chemical-gene interactions, Comparative Toxicogenomics Database
Organism: Gallus gallus

The compound results in increased activity of protein:
- ACHE, PNPLA6 (PMID 2238437)

Compound: linoleylanilide (MeSH C039294)
